Curated chemical-gene interactions, Comparative Toxicogenomics Database
Organism: Rattus norvegicus

The compound results in increased phosphorylation of protein:
- Akt1, Gsk3b, Mapk1, Mapk3 (PMID 18040759)

The compound results in decreased phosphorylation of protein:
- Raf1 (PMID 18040759)

Interactions in context:
- Wortmannin inhibits the reaction [the compound results in increased phosphorylation of AKT1 protein] (PMID 18040759)
- the compound inhibits the reaction [Dieldrin results in decreased phosphorylation of GJA1 protein] (PMID 18040759)
- the compound inhibits the reaction [Hexachlorocyclohexane results in decreased phosphorylation of GJA1 protein] (PMID 18040759)
- Wortmannin inhibits the reaction [the compound results in increased phosphorylation of GSK3B protein] (PMID 18040759)

Compound: chaetoglobosins (MeSH C019290)
